Pathway: N(7)-methylguanine-tRNA biosynthesis
Organism: Rhodopseudomonas palustris (strain HaA2)

Class: tRNA modification

Member: tRNA (guanine-N(7)-)-methyltransferase, gene trmB (RPB_0596), UniProt Q2J2K3, EC 2.1.1.33
  guanosine(46) in tRNA + S-adenosyl-L-methionine = N(7)-methylguanosine(46) in tRNA + S-adenosyl-L-homocysteine [RHEA:42708]
  Evidence for the pathway: by sequence model
